Pathway figure: Mechanisms Regulating HLA Class-I Antigen Processing Machinery Component Expression in Cancer Cells
Paper: HLA Class-I Antigen Processing Machinery Defects in Antitumor Immunity and Immunotherapy. Luke Maggs, et al. Trends Cancer. ;7(12):1089-1101. PMC8651070, F2
Candidate Homo sapiens genes, from OCR of the figure and alias matching: JAK1, STAT1, JAK2, CGAS, IRF3, IRF7, TBK1, TRAF2, TRAF5, IRF1, LTB, TRAF3, NBR1

Caption: HLA class-I APM components are involved in the synthesis and expression of HLA class-I trimolecular complexes. Their expression is regulated by transcription factors IRF1 and NF-κB, as well as enhanceosome transactivator NLRC5. Overexpression and/or activation of histone deacetylases, DNA methyltransferases, and polycomb repressive complex 2 (PRC2) enzymatic component EZH2 may reduce DNA accessibility of HLA class-I APM component promoter/enhancer regions, preventing transcription factors from binding. Activating mutations or amplifications in the receptor tyrosine kinase/MAPK signaling pathway may inactivate STAT1, downregulating IRF1, NLRC5, and HLA class-I APM component expression. MAPK activation may also inactivate STAT3, leading to HLA class-I APM component downregulation. Type I and type II interferons upregulate HLA class-I APM component expression through JAK/STAT1 activation. cGAS, a cytoplasmic DNA sensor that activates stimulator of interferon genes (STING) and downstream TBK1/IKKε, may also induce HLA class-I APM component transcription. IRF3/IRF7-dependent type I interferon secretion represents one of the underlying mechanisms. The other mechanism is canonical NF-κB activation. The latter is also induced by tumor necrosis factor α (TNFα) and Toll-like receptor (TLR)/interleukin-1 receptor (IL-1R) agonists. Non-canonical NF-κB activation mediated by binding of ligands to TNF receptor superfamily members can also induce HLA class-I APM component transcription. Post-translationally, autophagy receptor NBR1 mediates HLA class-I trimolecular complex degradation via the autophagy-lysosomal pathway, while secreted enzyme PCSK9 mediates degradation of HLA class-I trimolecular complexes via the endosomal-lysosomal pathway.
